# glucuronosyl-disulfoglucosamine glucuronidase
EC 3.2.1.56
Class: Hydrolases > Glycosylases > Glycosidases, i.e. enzymes that hydrolyse O- and S-glycosyl compounds
Systematic name: 3-D-glucuronsyl-N2,6-disulfo-beta-D-glucosamine glucuronohydrolase
Also called: glycuronidase; 3-D-glucuronsyl-2-N,6-disulfo-beta-D-glucosamine glucuronohydrolase

Reaction
  3-D-glucuronosyl-N2,6-disulfo-beta-D-glucosamine + H2O = D-glucuronate + N2,6-disulfo-D-glucosamine

Reactions in KEGG
  G10530 + H2O <=> N,6-O-Disulfo-D-glucosamine + D-Glucuronate (R06143)
  3-D-Glucuronosyl-N2,6-disulfo-beta-D-glucosamine + H2O <=> N,6-O-Disulfo-D-glucosamine + D-Glucuronate (R04512)

Substrates
  3-D-glucuronosyl-N2,6-disulfo-beta-D-glucosamine; H2O

Products
  D-glucuronate; N2,6-disulfo-D-glucosamine

History
  EC 3.2.1.56 created 1972

References
  Dietrich CP. Enzymic degradation of heparin. A glucosaminidase and a glycuronidase from Flavobacterium heparinum. Biochemistry 8:2089-94 (1969) PMID:5785227
